peptido-conjugates in tissue regeneration biosynthesis (MetaCyc pathway; reactions matched in BKMS-react)

- phospholipase A2 (EC 3.1.1.4) [Homo sapiens ABHD3, PLA2G1B, PLA2G4A, PLA2G4B, PLA2G4C, PLA2G4D, PLA2G4E, PLA2G4F, PLA2G3, PLA2G5, PLA2G2A, PLA2G2D; Mus musculus Abhd3, Pla2g1b, Pla2g4a, Pla2g4b, Pla2g4c, Pla2g4d, Pla2g4e, Pla2g4f, Pla2g3, Pla2g5, Pla2g2a, Pla2g2c; Saccharomyces cerevisiae S288C LPL1; Escherichia coli K-12 pldA; Arabidopsis thaliana PLA2-ALPHA, PLA2-BETA, PLA2-GAMMA, PLA2-DELTA]: [glycerolipid]-(4Z,7Z,10Z,13Z,16Z,19Z)-docosahexaenoate + H2O = (4Z,7Z,10Z,13Z,16Z,19Z)-docosahexaenoate + glycerolipid + H+
   note: natural substrates
   ids: MetaCyc RXN-16138
- leukotriene-C4 synthase (EC 4.4.1.20) [Homo sapiens GSTM4, LTC4S, MGST2, MGST3; Mus musculus Gstm4, Ltc4s, Mgst2, Mgst3]: MCTR1 = (13S,14S)-epoxy-maresin + glutathione
   note: natural substrates
   ids: MetaCyc RXN-23003
- gamma-glutamyltransferase (EC 2.3.2.2) [Homo sapiens GGT1, GGT3P, GGT5, GGT6, GGT7; Mus musculus Ggt1, Ggt5, Ggt6, Ggt7; Saccharomyces cerevisiae S288C ECM38; Escherichia coli K-12 ggt; Arabidopsis thaliana GGT1, GGT2, GGT3; Bacillus subtilis subsp. subtilis str. 168 ggt, ywrD]: MCTR1 + proteinogenic amino acid = MCTR2 + alpha-(gamma-L-glutamyl)-L-amino acid
   note: natural substrates, generic, protein
   ids: MetaCyc RXN-23014
- leukotriene-C4 synthase (EC 4.4.1.20) [Homo sapiens GSTM4, LTC4S, MGST2, MGST3; Mus musculus Gstm4, Ltc4s, Mgst2, Mgst3]: PCTR1 = (16S,17S)-epoxy-protectin + glutathione
   note: natural substrates
   ids: MetaCyc RXN-23004
- gamma-glutamyltransferase (EC 2.3.2.2) [Homo sapiens GGT1, GGT3P, GGT5, GGT6, GGT7; Mus musculus Ggt1, Ggt5, Ggt6, Ggt7; Saccharomyces cerevisiae S288C ECM38; Escherichia coli K-12 ggt; Arabidopsis thaliana GGT1, GGT2, GGT3; Bacillus subtilis subsp. subtilis str. 168 ggt, ywrD]: PCTR1 + proteinogenic amino acid = alpha-(gamma-L-glutamyl)-L-amino acid + PCTR2
   note: natural substrates, generic, protein
   ids: MetaCyc RXN-23012
- arachidonate 12-lipoxygenase (EC 1.13.11.31) [Homo sapiens ALOX12, ALOX15; Mus musculus Alox12, Alox15, Alox12e]: (4Z,7Z,10Z,13Z,16Z,19Z)-docosahexaenoate + dioxygen = (14S)-HpDHA
   note: natural substrates
   ids: MetaCyc RXN-23009
- arachidonate 15-lipoxygenase (EC 1.13.11.33) [Homo sapiens ALOX12, ALOX15, ALOX15B; Mus musculus Alox12, Alox15]: (4Z,7Z,10Z,13Z,16Z,19Z)-docosahexaenoate + dioxygen = (17S)-HpDHA
   note: natural substrates
   ids: MetaCyc RXN66-510
- arachidonate 5-lipoxygenase (EC 1.13.11.34) [Homo sapiens ALOX5; Mus musculus Alox5]: 17(S)-HDoHE + dioxygen = (7S,17S)-17-hydroxy-7-hydroperoxydocosahexaenoate
   note: natural substrates
   ids: MetaCyc RXN66-511
- gamma-glutamyltransferase (EC 2.3.2.2) [Homo sapiens GGT1, GGT3P, GGT5, GGT6, GGT7; Mus musculus Ggt1, Ggt5, Ggt6, Ggt7; Saccharomyces cerevisiae S288C ECM38; Escherichia coli K-12 ggt; Arabidopsis thaliana GGT1, GGT2, GGT3; Bacillus subtilis subsp. subtilis str. 168 ggt, ywrD]: RCTR1 + proteinogenic amino acid = RCTR2 + alpha-(gamma-L-glutamyl)-L-amino acid
   note: natural substrates, generic, protein
   ids: MetaCyc RXN-23017
- leukotriene-C4 synthase (EC 4.4.1.20) [Homo sapiens GSTM4, LTC4S, MGST2, MGST3; Mus musculus Gstm4, Ltc4s, Mgst2, Mgst3]: RCTR1 = (7S,8S)-epoxy-resolvin + glutathione
   note: natural substrates
   ids: MetaCyc RXN-23016
- phospholipid-hydroperoxide glutathione peroxidase (EC 1.11.1.12) [Homo sapiens GPX1, GPX2, GPX4, GSTA1, GSTA2; Mus musculus Gpx1, Gpx2, Gpx4, Gsta1, Gsta2; Arabidopsis thaliana GPX1, GPX6]: (17S)-HpDHA + glutathione = 17(S)-HDoHE + glutathione disulfide + H2O
   note: natural substrates
   ids: MetaCyc RXN-16206
- membrane dipeptidase (EC 3.4.13.19) [Homo sapiens DPEP1, DPEP2; Mus musculus Dpep1, Dpep2]: MCTR2 + H2O = MCTR3 + glycine
   note: natural substrates
   ids: MetaCyc RXN-23015
- membrane dipeptidase (EC 3.4.13.19) [Homo sapiens DPEP1, DPEP2; Mus musculus Dpep1, Dpep2]: PCTR2 + H2O = PCTR3 + glycine
   note: natural substrates
   ids: MetaCyc RXN-23013
- arachidonate 12-lipoxygenase (EC 1.13.11.31) [Homo sapiens ALOX12, ALOX15; Mus musculus Alox12, Alox15, Alox12e]: (14S)-HpDHA = (13S,14S)-epoxy-maresin + H2O
   note: natural substrates
   ids: MetaCyc RXN-23010
- arachidonate 15-lipoxygenase (EC 1.13.11.33) [Homo sapiens ALOX12, ALOX15, ALOX15B; Mus musculus Alox12, Alox15]: (17S)-HpDHA = (16S,17S)-epoxy-protectin + H2O
   note: natural substrates
   ids: MetaCyc RXN-23005
- arachidonate 5-lipoxygenase (EC 1.13.11.34) [Homo sapiens ALOX5; Mus musculus Alox5]: (7S,17S)-17-hydroxy-7-hydroperoxydocosahexaenoate = (7S,8S)-epoxy-resolvin + H2O
   note: natural substrates
   ids: MetaCyc RXN66-514
- membrane dipeptidase (EC 3.4.13.19) [Homo sapiens DPEP1, DPEP2; Mus musculus Dpep1, Dpep2]: RCTR2 + H2O = RCTR3 + glycine
   note: natural substrates
   ids: MetaCyc RXN-23018
Gene names in square brackets are Swiss-Prot proteins with that EC number.